NACA (Homo sapiens): relations recorded in Comparative Toxicogenomics Database
Pathway Commons computed the links between genes from records about chemicals. Many just mean that two genes share a chemical or a treatment in the cited papers.

NACA has its state changed by AQP7 [PMID 11972053, 32406909]; AQP9 [PMID 11972053, 19341753, 32406909]; AS3MT [PMID 28537708, 32406909]; CTSL [PMID 23968587, 32406909]; GSTO1 [PMID 16930657, 32406909]; PNP [PMID 12928150, 19248796, 32406909]; SLCO1B1 [PMID 16479312, 32406909].
NACA is affected by (-)-demecolcine [PMID 23649840]; 2,4-dibromophenyl 2,4,6-tribromophenyl ether [PMID 31675489]; 3,3',5,5'-tetrabromobisphenol A [PMID 31675489]; Arsenic Trioxide [PMID 20458559]; CD437 [PMID 12958071]; Lactic Acid [PMID 30851411]; Selenium [PMID 19244175]; Vincristine [PMID 23649840]; acrolein [PMID 32699268]; alpha-pinene [PMID 32699268]; aristolochic acid A [PMID 33212167]; arsenite(3-) [PMID 32406909]; bisphenol A [PMID 21786754, 30903817]; chloropicrin [PMID 26352163]; copper(II) oxide [PMID 25470785]; cyclosporin A [PMID 20106945]; decabromodiphenyl ether [PMID 31675489]; dicrotophos [PMID 28302478]; disodium selenite [PMID 18175754]; doxorubicin [PMID 29385562]; formaldehyde [PMID 20655997, 23649840]; ivermectin [PMID 32959892]; lead(0) [PMID 28903495]; methyl methanesulfonate [PMID 23649840]; nickel atom [PMID 14575637].
NACA is affected by ozone [PMID 32699268]; quercetin [PMID 19207037]; quinoline [PMID 18645022]; ribonucleotide; sarin [PMID 19522546]; sodium arsenite [PMID 30528433]; sunitinib [PMID 31533062]; thapsigargin [PMID 21692457]; trichostatin A [PMID 14575637]; valproic acid [PMID 23179753, 27188386]; volatile organic compound [PMID 32699268]; vorinostat [PMID 27188386].
NACA is in a complex with G3BP1.